Pathway figure: Schematic diagram illustrating the hypothesis of signaling regulation in aGVHD
Paper: Galectin‐9 alleviates acute graft‐versus‐host disease after haplo‐hematopoietic stem cell transplantation by regulating regulatory T cell/effector T cell imbalance. Nannan Pang, et al. Immun Inflamm Dis. 2024 Feb;12(2). PMC10865418, F5
Automatic matches of the figure's words to Homo sapiens gene names (unchecked): MTOR, CD4, FOXP3

Caption: Schematic diagram illustrating the hypothesis of signaling regulation in aGVHD. In patients with aGVHD, the expression of Tim‐3 is significantly increased. Galectin‐9 binding to Tim‐3 may inhibit the activation of the PI3K/AKT pathway and enhance the function of Treg cells. On the other hand, TGF‐β promotes the differentiation of Treg cells through autocrine secretion, while TGF‐β induces the expression of Galectin‐9 in a paracrine manner. The increased Treg cells can inhibit the activation of Th1 and Th17 cells by secreting TGF‐β, thus alleviating aGVHD by inducing immune tolerance. aGVHD, acute graft‐versus‐host disease; IFN‐γ, interferon‐gamma; IL, interleukin; TGF‐transforming growth factor
